CDC37 (SGD:S000002575)
Organism: Saccharomyces cerevisiae S288C
Type: Gene Ontology causal activity model

Annotated activities:
- CDC37 acts in regulation of cell cycle [PMID 7753858]
- CDC37 acts in protein stabilization [PMID 17242065]
- CDC37 acts in positive regulation of MAPK cascade (part of cellular hyperosmotic response; input HOG1) [PMID 17220467]
- CDC37 acts in spindle pole body duplication [PMID 9060463]
- CDC37 acts in p38MAPK cascade (part of cellular hyperosmotic response) [PMID 17220467]
- CDC37 acts in positive regulation of MAPK cascade (part of fungal-type cell wall organization or biogenesis; input SLT2) [PMID 17220467]
- CDC37 has protein carrier activity [PMID 9242486]
Other statements:
- CDC37 (located in cytoplasm) [PMID 14562095]